Relations of Homo sapiens LINC00492 in Comparative Toxicogenomics Database, through Pathway Commons

LINC00492 is affected by Lactic Acid [PMID 30851411].